Reaction: NADP+ + 5alpha-Androstane-17beta-ol-3-one <-> H+ + NADPH + 5alpha-Androstane-3,17-dione (SABIO-RK)

Arabidopsis thaliana: With NAD(+) or NADP(+) as acceptor (EC 1.1.1), AKR4C8 (O80944). Source: Characterization of two novel aldo-keto reductases from Arabidopsis: expression patterns, broad substrate specificity, and an open active-site structure suggest a role in toxicant metabolism following stress (PMID 19616008).
  - NADP+ + 5alpha-Androstane-17beta-ol-3-one => 5alpha-Androstane-3,17-dione + NADPH + H+; rate law Michaelis-Menten; recombinant; pH 7, 25 °C; concentration(NADP+) 0.001 M, Km(5alpha-Androstane-17beta-ol-3-one) 6.4e-05 ± 1.5e-05 M, kcat/Km(5alpha-Androstane-17beta-ol-3-one) 1.09e+04 M^-1 s^-1, kcat 0.7 ± 0.08333 s^-1
Arabidopsis thaliana: With NAD(+) or NADP(+) as acceptor (EC 1.1.1), AKR4C9 (Q0PGJ6). Source: Characterization of two novel aldo-keto reductases from Arabidopsis: expression patterns, broad substrate specificity, and an open active-site structure suggest a role in toxicant metabolism following stress (PMID 19616008).
  - NADP+ + 5alpha-Androstane-17beta-ol-3-one => 5alpha-Androstane-3,17-dione + H+ + NADPH; rate law Michaelis-Menten; recombinant; pH 7, 25 °C; kcat 0.002167 ± 0.0001667 s^-1, concentration(NADP+) 0.001 M, Km(5alpha-Androstane-17beta-ol-3-one) 2.78e-05 ± 1.36e-05 M, kcat/Km(5alpha-Androstane-17beta-ol-3-one) 88.17 M^-1 s^-1
Cavia porcellus: alcohol dehydrogenase (NADP+) (EC 1.1.1.2). Source: Dihydrodiol dehydrogenases in guinea pig liver (PMID 3535806).
  - 5alpha-Androstane-17beta-ol-3-one + NADP+ => 5alpha-Androstane-3,17-dione + NADPH + H+; tissue liver; rate law Michaelis-Menten; pH 10.5, 25 °C; Vmax 4.667e-06 katal g^-1, Km(5alpha-Androstane-17beta-ol-3-one) 1e-05 M, concentration(NADP+) 0.00025 M, concentration(5alpha-Androstane-17beta-ol-3-one) 0 to 5e-05 M
  - NADP+ + 5alpha-Androstane-17beta-ol-3-one => NADPH + 5alpha-Androstane-3,17-dione + H+; tissue liver; rate law Michaelis-Menten; pH 10.5, 25 °C; concentration(5alpha-Androstane-17beta-ol-3-one) 0 to 5e-05 M, Km(5alpha-Androstane-17beta-ol-3-one) 9e-06 M, Vmax 4.333e-06 katal g^-1, concentration(NADP+) 0.00025 M
  - 5alpha-Androstane-17beta-ol-3-one + NADP+ => H+ + NADPH + 5alpha-Androstane-3,17-dione; tissue liver; rate law Michaelis-Menten; pH 10.5, 25 °C; concentration(5alpha-Androstane-17beta-ol-3-one) 0 to 5e-05 M, Vmax 6.833e-06 katal g^-1, concentration(NADP+) 0.00025 M, Km(5alpha-Androstane-17beta-ol-3-one) 8e-06 M
  - 5alpha-Androstane-17beta-ol-3-one + NADP+ => H+ + NADPH + 5alpha-Androstane-3,17-dione; tissue liver; rate law Michaelis-Menten; pH 10.5, 25 °C; Vmax 4.333e-06 katal g^-1, concentration(NADP+) 0.00025 M, concentration(5alpha-Androstane-17beta-ol-3-one) 0 to 5e-05 M, Km(5alpha-Androstane-17beta-ol-3-one) 7e-06 M
  - NADP+ + 5alpha-Androstane-17beta-ol-3-one => 5alpha-Androstane-3,17-dione + NADPH + H+; tissue liver; rate law Michaelis-Menten; pH 10.5, 25 °C; Vmax 4.867e-05 katal g^-1, concentration(NADP+) 0.00025 M, Km(5alpha-Androstane-17beta-ol-3-one) 4.4e-05 M, concentration(5alpha-Androstane-17beta-ol-3-one) 0 to 5e-05 M
  - NADP+ + 5alpha-Androstane-17beta-ol-3-one => H+ + NADPH + 5alpha-Androstane-3,17-dione; tissue liver; rate law Michaelis-Menten; pH 10.5, 25 °C; Km(5alpha-Androstane-17beta-ol-3-one) 0.000155 M, concentration(NADP+) 0.00025 M, Vmax 2.5e-05 katal g^-1, concentration(5alpha-Androstane-17beta-ol-3-one) 0 to 5e-05 M
  - NADP+ + 5alpha-Androstane-17beta-ol-3-one => H+ + NADPH + 5alpha-Androstane-3,17-dione; tissue liver; Vmax 3.167e-06 katal g^-1, concentration(5alpha-Dihydrotestosterone) 0 to 5e-05 M, concentration(NADP+) 0.00025 M
Homo sapiens: With NAD(+) or NADP(+) as acceptor (EC 1.1.1).
  - H+ + 5alpha-Androstane-3,17-dione + NADPH => NADP+ + 5alpha-Androstane-17beta-ol-3-one; rate law Michaelis-Menten; recombinant; pH 7, 25 °C; kcat 0.007833 s^-1, Vmax 2.133e-07 ± 1.833e-08 mol s^-1 g^-1, kcat/Km(5alpha-Androstane-3,17-dione) 1167 M^-1 s^-1, concentration(5alpha-Androstane-3,17-dione) 2.5e-06 to 5e-05 M, Km(5alpha-Androstane-3,17-dione) 6.77e-06 ± 1.78e-06 M, concentration(NADPH) 0.0002 M
  - 5alpha-Androstane-17beta-ol-3-one + NADP+ => H+ + NADPH + 5alpha-Androstane-3,17-dione; rate law Michaelis-Menten; recombinant; pH 7, 25 °C; Km(5alpha-Androstane-17beta-ol-3-one) 3.17e-05 ± 1.46e-05 M, concentration(NADP+) 0.002 M, kcat 0.0004333 s^-1, Vmax 1.2e-08 ± 3e-09 mol s^-1 g^-1, concentration(5alpha-Androstane-17beta-ol-3-one) 3.75e-06 to 7.5e-05 M, kcat/Km(5alpha-Androstane-17beta-ol-3-one) 13.33 M^-1 s^-1
Homo sapiens: 3alpha-hydroxysteroid dehydrogenase (A-specific) (EC 1.1.1.213).
  - NADP+ + 5alpha-Androstane-17beta-ol-3-one => 5alpha-Androstane-3,17-dione + H+ + NADPH; rate law Michaelis-Menten; recombinant; pH 7, 37 °C; kcat/Km(5alpha-Androstane-17beta-ol-3-one) 39.83 M^-1 s^-1, concentration(NADP+) 0.0023 M, concentration(5alpha-Androstane-17beta-ol-3-one) 3.8e-06 to 3.82e-05 M, kcat 0.0009667 ± 0.0001333 s^-1, Km(5alpha-Androstane-17beta-ol-3-one) 2.43e-05 ± 7.5e-06 M, Vmax 2.233e-08 ± 3e-09 mol s^-1 g^-1
Homo sapiens: 3alpha(17beta)-hydroxysteroid dehydrogenase (NAD+) (EC 1.1.1.239).
  - 5alpha-Androstane-17beta-ol-3-one + NADP+ => 5alpha-Androstane-3,17-dione + H+ + NADPH; rate law Michaelis-Menten; recombinant; pH 7, 25 °C; Km(5alpha-Androstane-17beta-ol-3-one) 1.19e-05 ± 4.4e-06 M, kcat/Km(5alpha-Androstane-17beta-ol-3-one) 63.33 M^-1 s^-1, Vmax 2.083e-08 ± 3e-09 mol s^-1 g^-1, concentration(NADP+) 0.002 M, kcat 0.0007667 s^-1, concentration(5alpha-Androstane-17beta-ol-3-one) 3.75e-06 to 7.5e-05 M
Homo sapiens: 3alpha(17beta)-hydroxysteroid dehydrogenase (NAD+) (EC 1.1.1.239), AKR1C3 (P42330). Source: Human 3alpha-hydroxysteroid dehydrogenase isoforms (AKR1C1-AKR1C4) of the aldo-keto reductase superfamily: functional plasticity and tissue distribution reveals roles in the inactivation and formation of male and female sex hormones (PMID 10998348).
  - H+ + NADPH + 5alpha-Androstane-3,17-dione => NADP+ + 5alpha-Androstane-17beta-ol-3-one; rate law Michaelis-Menten; recombinant; pH 7, 25 °C; kcat 0.004667 s^-1, Km(5alpha-Androstane-3,17-dione) 5e-06 ± 8.6e-07 M, kcat/Km(5alpha-Androstane-3,17-dione) 933.3 M^-1 s^-1, concentration(NADPH) 0.0002 M, concentration(5alpha-Androstane-3,17-dione) 2.5e-06 to 5e-05 M, Vmax 1.272e-07 ± 6.5e-09 mol s^-1 g^-1
Oryctolagus cuniculus: trans-1,2-dihydrobenzene-1,2-diol dehydrogenase (EC 1.3.1.20). Source: Dihydrodiol dehydrogenase activities of rabbit liver are associated with hydroxysteroid dehydrogenases and aldo-keto reductases (PMID 1576998).
  - NADP+ + 5alpha-Androstane-17beta-ol-3-one => NADPH + H+ + 5alpha-Androstane-3,17-dione; tissue liver; pH 9, 37 °C; Km(5alpha-Androstane-17beta-ol-3-one) 0.0011 M, concentration(NADP+) 0.0005 M, Vmax 4.167e-05 mol s^-1 g^-1
  - NADP+ + 5alpha-Androstane-17beta-ol-3-one => H+ + 5alpha-Androstane-3,17-dione + NADPH; tissue liver; pH 9, 37 °C; Vmax 9.167e-06 mol s^-1 g^-1, Km(5alpha-Androstane-17beta-ol-3-one) 1e-05 M, concentration(NADP+) 0.0005 M
  - NADP+ + 5alpha-Androstane-17beta-ol-3-one => 5alpha-Androstane-3,17-dione + H+ + NADPH; tissue liver; pH 9, 37 °C; Vmax 0.0001047 mol s^-1 g^-1, concentration(NADP+) 0.0005 M, Km(5alpha-Androstane-17beta-ol-3-one) 1e-05 M
  - NADP+ + 5alpha-Androstane-17beta-ol-3-one => 5alpha-Androstane-3,17-dione + NADPH + H+; tissue liver; pH 9, 37 °C; Km(5alpha-Androstane-17beta-ol-3-one) 0.00063 M, concentration(NADP+) 0.0005 M, Vmax 0.0001103 mol s^-1 g^-1
Rattus norvegicus: estradiol 17beta-dehydrogenase (EC 1.1.1.62), Akr1c1 (Q3MHS3). Source: Molecular cloning of a novel type of rat cytoplasmic 17beta-hydroxysteroid dehydrogenase distinct from the type 5 isozyme (PMID 16788056).
  - NADP+ + 5alpha-Androstane-17beta-ol-3-one => 5alpha-Androstane-3,17-dione + NADPH + H+; tissue liver; rate law Michaelis-Menten; recombinant; pH 7.4, 25 °C; kcat 0.3 s^-1, concentration(NADP+) 0.001 M, kcat/Km(5alpha-Androstane-17beta-ol-3-one) 1.083e+04 M^-1 s^-1, Km(5alpha-Androstane-17beta-ol-3-one) 2.8e-05 M
  - 5alpha-Androstane-3,17-dione + NADPH + H+ => 5alpha-Androstane-17beta-ol-3-one + NADP+; tissue liver; rate law Michaelis-Menten; recombinant; pH 7.4, 25 °C; kcat 0.04167 s^-1, kcat/Km(5alpha-Androstane-3,17-dione) 1.833e+04 M^-1 s^-1, concentration(NADPH) 0.0001 M, Km(5alpha-Androstane-3,17-dione) 2.4e-06 M